Diallyl trisulfide (DATS) protected the brain tissue against the damage induced by ischemia/reperfusion (IR)
Diallyl Trisulfide Protects Rat Brain Tissue against the Damage Induced by Ischemia-Reperfusion through the Nrf2 Pathway. Carlos A. Silva-Islas, et al. Antioxidants (Basel). 2019 Sep;8(9):410. PMC6770608, F10

Diallyl trisulfide (DATS) protected the brain tissue against the damage induced by ischemia/reperfusion (IR). [1] DATS administration every 24 h for 4 days, starting 5 min before the onset of reperfusion, induced the release of the nuclear factor erythroid 2 related factor 2 (Nrf2) from the Kelch like ECH-associated protein 1 (Keap1), possibly through the direct interaction between DATS with the cysteine 273 (C273) in Keap1, inducing a conformational change in Keap1’s structure, [2] releasing Nrf2 and inducing its phosphorylation and [3] nuclear translocation. [4] In the nucleus, Nrf2 is dimerized with small musculoaponeurotic fibrosarcoma (sMaf) proteins and binds to the antioxidant response elements (ARE), [5] inducing the expression of antioxidant enzymes such as superoxide dismutase 1 (SOD1) and SOD2 and the phase 2 enzyme glutathione S-transferase (GST) [6]. These enzymes decrease reactive oxygen species (ROS) levels induced by the IR insult. [7] The IR induced an increase in ROS production, [8] which induce tissue damage and motor behavioral impairment; however, DATS treatment avoided tissue damage and improved motor behavioral impairment. [9] Additionally, there is a possibility that DATS reacted with the ROS generated during the IR, reducing their levels due to its direct antioxidant properties, protecting the brain tissue [10]. Finally, DATS treatment increased the total levels of SOD1 and its nuclear translocation, which could be important in preventing DNA oxidation by ROS, maintaining genomic stability. Rbx1 = RING-box protein 1, Cul3 = Cullin-3.

Candidate Homo sapiens genes, from OCR of the figure and alias matching: RBX1, KEAP1, SOD1, SOD2
Candidate Mus musculus genes, from OCR of the figure and alias matching: Rbx1, Keap1, Sod1, Sod2, 106821731, Cul3
